Levosalbutamol Predicted Metabolism Pathway (SMP0174593, PW176268)

Organism: Homo sapiens
Category: Metabolic

Summary
Metabolites of Levosalbutamol are predicted with biotransformer.

Proteins
Cytochrome P450 3A4 (CYP3A4, P08684)

Compounds and other labels in the diagram
Liver

References
PMID 35536252, PMID 11181494, PMID 3460094, PMID 3267210